Pathway figure: Schematic diagram illustrates the preparation of IFNG treated RAW 264
Paper: PMC12148668
Automatic matches of the figure's words to Homo sapiens gene names (unchecked): NHS, IL1B, GC
